EC 1.1.99.B7: menaquinol-acceptor oxidoreductase (BRENDA)
Reaction: a quinol + acceptor = a quinone + reduced acceptor
Class: Oxidoreductases > Acting on the CH-OH group of donors > With unknown physiological acceptors
Synonyms: DsrMK, Hme complex, menaquinol oxidoreductase, MQH2 oxidase
BRENDA pathways: methanogenesis from CO2

Mander, G.J.; Duin, E.C.; Linder, D.; Stetter, K.O.; Hedderich, R. Purification and characterization of a membrane-bound enzyme complex from the sulfate-reducing archaeon Archaeoglobus fulgidus related to heterodisulfide reductase from methanogenic archaea (2002), Eur. J. Biochem., 269, 1895-1904.
Organisms: Archaeoglobus fulgidus
Protein: hmeA (O29751), hmeC (O29749), hmeD (O29748), hmeE (O29747) (O29751: extracytoplasmic iron-sulfur protein 1 (Hme subunit A), O29749: Hdr-like menaquinol oxidoreductase cytochrome b-like subunit (Hme subunit C), O29748: Hdr-like menaquinol oxidoreductase iron-sulfur subunit 2 (Hme subunit D), O29747: Hdr-like menaquinol oxidoreductase cytochrome c subunit (Hme subunit E))
Natural substrates and products: the enzyme plays a key role in the energy metabolism of methanogenic archaea
Substrates and products: 2,3-dimethyl-1,4-naphthoquinone + reduced coenzyme F420 -> 2,3-dimethyl-1,4-naphthoquinol + oxidized coenzyme F420
Cofactors: heme (heme/iron-sulfur protein. The heme groups of the enzyme are rapidly reduced by reduced 2,3-dimethyl-1,4-naphthoquinone, which indicates that the enzyme functions as a menaquinol-acceptor oxidoreductase)
Metals and ions: Iron-sulfur cluster (contains [4Fe-4S]+ clusters)
Function: physiological function (the enzyme plays a key role in the energy metabolism of methanogenic archaea)
Localisation: membrane (membrane-bound enzyme complex)
Subunits: oligomer (x * 64400 (Hme subunit D) + x * 38000 (Hme subunit C) + x * 30500 (Hme subunit A) + x * 16700 (Hme subunit E), SDS-PAGE)
Molecular weight: 16700 Da (x * 64400 (Hme subunit D) + x * 38000 (Hme subunit C) + x * 30500 (Hme subunit A) + x * 16700 (Hme subunit E), SDS-PAGE); 30500 Da (x * 64400 (Hme subunit D) + x * 38000 (Hme subunit C) + x * 30500 (Hme subunit A) + x * 16700 (Hme subunit E), SDS-PAGE); 38000 Da (x * 64400 (Hme subunit D) + x * 38000 (Hme subunit C) + x * 30500 (Hme subunit A) + x * 16700 (Hme subunit E), SDS-PAGE); 64400 Da (x * 64400 (Hme subunit D) + x * 38000 (Hme subunit C) + x * 30500 (Hme subunit A) + x * 16700 (Hme subunit E), SDS-PAGE)
Names used: Hme complex; menaquinol oxidoreductase

Hocking, W.P.; Roalkvam, I.; Magnussen, C.; Stokke, R.; Steen, I.H. Assessment of the carbon monoxide metabolism of the hyperthermophilic sulfate-reducing archaeon Archaeoglobus fulgidus VC-16 by comparative transcriptome analyses (2015), Archaea, 2015, 235384.
Organisms: Archaeoglobus fulgidus, Archaeoglobus fulgidus VC-16
Natural substrates and products: menaquinol + acceptor -> ? [Archaeoglobus fulgidus, Archaeoglobus fulgidus VC-16]
Localisation: membrane [Archaeoglobus fulgidus]
Names used: DsrMK [Archaeoglobus fulgidus]; MQH2 oxidase [Archaeoglobus fulgidus]